ZNF217: pathway-derived functional interactions
Reactome functional interaction network. Organism: Homo sapiens.

- ZNF217 is acted on by [expression control] CTCF, EP300, FOXA2, JUN, JUND, MYC, TCF7L2.
- ZNF217 is functionally linked, without direction, to [same complex, shared input] ESR1, H3-3A, H3C1, H3C15, H4C1, NCOA3, NR5A2.